Organism: Escherichia coli K-12 MG1655
Source: EcoCyc 27.1

Steps:
1. a menaquinone + 5 H+ [in] + NADH [in] => 4 H+ [out] + a menaquinol + NAD+ [in] (EC 7.1.1; location: inner membrane (sensu Gram-negative Bacteria))
   enzyme: NADH:menaquinone oxidoreductase (H+-transporting), encoded by nuoB (b2287) + nuoC (b2286) + nuoE (b2285) + nuoF (b2284) + nuoG (b2283) + nuoI (b2281) + nuoN (b2276) + nuoM (b2277) + nuoL (b2278) + nuoK (b2279) + nuoJ (b2280) + nuoH (b2282) + nuoA (b2288); evidence: experimental, PMID 9063459, 27118783
2. trimethylamine N-oxide [out] + H+ [out] + a menaquinol => a menaquinone + H2O [out] + trimethylamine [out] (EC 1.7.2.3; location: inner membrane (sensu Gram-negative Bacteria))
   enzyme: menaquinol:trimethylamine N-oxide oxidoreductase, encoded by torA (b0997) + torC (b0996); cofactors: bis(guanylyl molybdopterin cofactor), heme c; activated by Fe3+; inhibited by Cu2+, urea, potassium cyanide, EGTA, Na+, p-chloromercuribenzoate; evidence: computational, experimental, PMID 8022286, 11056172

Genes (15): nuoB, nuoC, nuoE, nuoF, nuoG, nuoI, nuoN, nuoM, nuoL, nuoK, nuoJ, nuoH, nuoA, torA, torC

The pathway described above is: NADH to trimethylamine N-oxide electron transfer

Identifier: PWY0-1347
Synonyms: NADH to TMAO electron transfer
Pathway class: Anaerobic Respiration; Electron Transfer
Evidence: experimental
References: PMID 7000002

Summary:
In the anaerobic respiratory chain formed by NADH dehydrogenase I (NDH-1) and trimethylamine N-oxide (TMAO) reductase the transfer of electrons from NADH to TMAO is coupled to the generation of a proton-motive force across the cytoplasmic membrane [PMID 7000002]. 

By analogy to the related enzyme from mitochondria, NDH-I is thought to function as a proton pump translocating 4H+ per NADH oxidised (2e-) [H+/e- = 2] however a lower ratio of 3H+/2e- has also been proposed [PMID 8892824, 22392981]. TMAO reductase does not contribute to proton potential and thus proton pumping by NDH-I is the only mechanism for proton motive force (PMF) generation in anaerobic NADH → TMAO respiration (see review by [PMID 18930017]. Menaquinone (shown here) or demethylmenaquinone serves as the redox mediator during anaerobic respiration with TMAO [PMID 2204318, 1444716]. Electrons are channeled from the membrane quinone pool to periplasmic TMAO reductase TorA, via a membrane-associated c-type cytochrome TorC. TorC interacts transiently with TorA (see [PMID 17964535] although they are depicted as a complex for the purpose of this pathway.

TorA is an inducible TMAO reductase expressed under both anaerobic and aerobic conditions [PMID 17850256]. E. coli K-12 contains a second TMAO reductase encoded by torZ; TorZ has low constitutive expression and is not induced by TMAO or dimethyl sulfoxide [PMID 11004177].The DMSO reductase, DmsABC, is also able to reduce TMAO. 

Many early studies on anaerobic TMAO respiration were done using E. coli K-10 [PMID 7031034, 393699].

Reviews: [PMID 3904597, 16221580]
